Pathway figure: Molecular Signaling to Preserve Mitochondrial Integrity against Ischemic Stress in the Heart: Rescue or Remove Mitochondria in Danger
Paper: Molecular Signaling to Preserve Mitochondrial Integrity against Ischemic Stress in the Heart: Rescue or Remove Mitochondria in Danger. Justin D. Yu, et al. Cells. 2021 Dec;10(12):3330. PMC8699551, F3
Automatic matches of the figure's words to Homo sapiens gene names (unchecked): PINK1, MFN2, NBR1, BAG2, BAG6, C2, OPTN, TAX1BP1, BAG3, ULK1, SIRT3, BCL2, BAG4, MST1, TBK1, BAG5

Caption: The PINK1/Parkin-mediated mitophagy. (A) In healthy cells, PINK1, a mitochondrial serine/threonine kinase, is cleaved by an inner-mitochondrial membrane protease, and the cleaved PINK1 is then retro-translocated to the cytosol where it undergoes proteasomal degradation. (B) Under stress conditions, dissipation of mitochondrial membrane potential leads to the inhibition of PINK1 cleavage and supports the accumulation of full-length PINK1 at the MOM. PINK1 phosphorylates basal MOM ubiquitin which drives Parkin recruitment to the mitochondria and further phosphorylates Parkin to stabilize the binding of Parkin to ubiquitin. In addition, PINK1 phosphorylates mitofusin-2 (MFN2), a mitochondria fusion protein, which also serves as a receptor for Parkin at MOM. Ubiquitinated mitochondria are recognized by the autophagosome membrane through the autophagy receptor proteins, which interact with LC3 on the autophagosome membrane. (C) Signaling molecules regulating the PINK1/Parkin pathway.
